Reaction: Protoporphyrin (MNXM1364477) = protoporphyrinogen IX (MNXM351) + O2 (MNXM735438)
Not balanced or not checked.
Compounds:
- Protoporphyrin (MNXM1364477; seedM:cpd01476), C34H32N4O4, charge -2, SMILES C=CC1=C2/C=C3NC(=C\C4=N/C(=C\C5=N/C(=C\C(=C1C)N2)C(C)=C5CCC(=O)[O-])C(CCC(=O)[O-])=C4C)\C(C=C)=C\3C
- protoporphyrinogen IX (MNXM351; chebi:57307), C34H38N4O4, charge -2, SMILES C=CC1=C2CC3=C(C)C(C=C)=C(CC4=C(C)C(CCC(=O)[O-])=C(CC5=C(CCC(=O)[O-])C(C)=C(CC(=C1C)N2)N5)N4)N3
- O2 (MNXM735438; chebi:15379), O2, charge 0, SMILES O=O

The same reaction in each source database:
- ModelSEED: O2 + ProtoporphyrinogenIX = Protoporphyrin

Names: PROTOPORGENOXI-RXN; reac_580

Source identifiers: ModelSEED rxn30750
MetaNetX MNXR179386
